Organism: Homo sapiens
Source: HGNC, mainclass

Members (31):
1. ANKFY1, EEA1, FGD1, FGD2, FGD3, FGD4, FGD5, FGD6, FYCO1, HGS, MTMR3, MTMR4, PIKFYVE, PLEKHF1, PLEKHF2, RBSN, RUFY1, RUFY2, RUFY3, RUFY4, WDFY1, WDFY2, WDFY3, ZFYVE1, ZFYVE16, ZFYVE19, ZFYVE21, ZFYVE26, ZFYVE27, ZFYVE28, ZFYVE9

Category: Zinc fingers FYVE-type